Caption: Diagram of functional selectivity in GPCRs in the context of “mixture suppression” in mammalian ORs. (A) In the conventional model of GPCR activation, downstream signaling results from the OR being in an active or “on” state (R*) or in an inactive or “off” state (R). Agonists (Ag, green) increase the time the OR spends in the active (R*) state, whereas antagonists and inverse agonists (both represented by Ant, red) reduce the ability of agonists to increase the percentage of time the OR spends in the active (R*) state. Antagonism and inverse agonism in this model decrease the magnitude of activation of a single downstream signaling pathway. Response suppression of a single downstream pathway can also arise from weak (partial) agonists competing with full agonists (not depicted). (B) In the functional selectivity model of GPCR activation, the OR would have multiple distinct “active” states, in this context, 2 (R*1 and R*2). The 2 active states couple the OR through 2 different G proteins (Gα olf; Gα o) to 2 different downstream signaling pathways, one mediating excitation and the other opposing it. The ligands activating each active state do so with variable efficacy. Stronger agonists (Ag, green, R*1) compete with weaker (partial) agonists (Ag, orange, R*1) to activate each state, but with the opposite functionality since the 2 states drive opponent signaling pathways. Mixtures of different agonists, therefore, result in different active conformations that selectively activate 2 opposing signaling pathways. The ability to activate multiple pathways to different extents qualitatively changes the results of OR activation in a ligand-dependent or “biased” manner, with the net output reflecting the balance of signaling. ACIII, adenylyl cyclase class III; PI3K, phosphoinositide 3-kinase. Modified from .
Paper: Position Review: Functional Selectivity in Mammalian Olfactory Receptors. Barry W Ache. Chem Senses. 2020 Sep;45(7):503-508. PMC8202727, F2
Pathway figure: Position Review: Functional Selectivity in Mammalian Olfactory Receptors
